MNXR175047: xenobiotic-transporting ATPase

Reaction: H(+) (MNXM1) [side 1] + ADP (MNXM40333) [side 1] + avilamycin A (MNXM736003) [side 2] + phosphate (MNXM9) [side 1] = ATP (MNXM3) [side 1] + avilamycin A (MNXM736003) [side 1] + H2O (WATER) [side 1]
Mass and charge balanced. Transport between compartments.
Compounds:
- H(+) (MNXM1; mnx:PROTON), H, charge 1, SMILES [H+]
- ADP (MNXM40333; chebi:456216), C10H12N5O10P2, charge -3, SMILES NC1=NC=NC2=C1N=CN2[C@@H]1O[C@H](COP(=O)([O-])OP(=O)([O-])[O-])[C@@H](O)[C@H]1O
- avilamycin A (MNXM736003; chebi:85646), C61H88Cl2O32, charge 0, SMILES COC[C@H]1O[C@@H](O[C@@H]2OC[C@@H]3O[C@]4(O[C@H]3[C@H]2OC(=O)C(C)C)O[C@H](C)[C@@](O)(C(C)=O)[C@@H]2OCO[C@H]24)[C@@H](OC)[C@@H](O)[C@@H]1O[C@@H]1O[C@H](C)[C@H](OC)[C@H](O[C@H]2C[C@@]3(C)OC4(C[C@@H](O)[C@H](O[C@H]5C[C@@H](O)[C@H](OC(=O)C6=C(OC)C(Cl)=C(O)C(Cl)=C6C)[C@@H](C)O5)[C@@H](C)O4)O[C@@H]3[C@@H](C)O2)[C@H]1O
- phosphate (MNXM9; chebi:43474), HO4P, charge -2, SMILES [H]OP(=O)([O-])[O-]
- ATP (MNXM3; chebi:30616), C10H12N5O13P3, charge -4, SMILES NC1=NC=NC2=C1N=CN2[C@@H]1O[C@H](COP(=O)([O-])OP(=O)([O-])OP(=O)([O-])[O-])[C@@H](O)[C@H]1O
- H2O (WATER; mnx:WATER), H2O, charge 0, SMILES [H]O[H]
EC numbers: 3.6.3.44 (Transferred entry: 7.6.2.2)

The same reaction in each source database:
- ModelSEED rxn18744 (xenobiotic-transporting ATPase; 3.6.3.44-RXN.ce.metaexp.CPD-13154_CPD-13154; ATP phosphohydrolase (steroid-exporting); ATP phosphohydrolase (xenobiotic-exporting); MDR protein; P-glycoprotein; PDR protein; multidrug-resistance protein; pleiotropic-drug-resistance protein; steroid-transporting ATPase): H2O [inside] + ATP [inside] + avilamycin A [inside] = ADP [inside] + Phosphate [inside] + H+ [inside] + avilamycin A [outside]
